Caption: . The biosynthetic pathway of phycobilins. Bilin synthesis starts from the cleavage of heme b (bilin b) by hemeoxygenase (HO) to yield biliverdin IXa, the central molecule of bilin biosysnthesis pathways. Biliverdin IXα is further reduced by either NAD(P)H- or ferredoxin-dependent bilin reductases (FDBR). FDBR reductase like PebA synthase and PebB synthase transfer two electrons to their substrate to give phycoerythrobilin in two step catalysis. PcyA and PebS catalyze the transfer of four electrons from ferredoxin to two distinct double bonds of biliverdin to yield phycocyanobilin and phycoerythrobilin, respectively in single step. Phycocyanobilin and phycoerythrobilin are further reduced to phycoviobilin and phycourobilin, respectively by PecE/F of Rpc G reductase.
Paper: The phycobilisomes: an early requisite for efficient photosynthesis in cyanobacteria. Niraj Kumar Singh, et al. EXCLI J. 2015;14:268-289. PMC4553884, F6
Pathway figure: The phycobilisomes: an early requisite for efficient photosynthesis in cyanobacteria
